One subsystem of iCstr1054FB23 (BioModels MODEL2304270001), a genome-scale metabolic model of Corynebacterium striatum: 88 reactions and 84 genes.

1. 4-amino-4-deoxychorismate synthase, EC 2.6.1.85
   Chorismate + L-Glutamine => 4-amino-4-deoxychorismate + L-Glutamate  (default)
   Genes: I6I11_00670
   Rhea 11672, 11673; KEGG R01716; MetaNetX MNXR95440

2. 4-aminobenzoate synthase, EC 4.1.3.38
   4-amino-4-deoxychorismate => 4-Aminobenzoate + H+ + Pyruvate  (default)
   Genes: I6I11_06665 or I6I11_03040
   Rhea 16201, 16202; KEGG R05553; MetaNetX MNXR95436

3. Dihydropteroate synthase, EC 2.5.1.15
   4-Aminobenzoate + 6-hydroxymethyl-dihydropterin pyrophosphate => Dihydropteroate + Diphosphate  (default)
   Genes: I6I11_07010 or I6I11_01020
   Rhea 19949, 19950; KEGG R03067; MetaNetX MNXR140085

4. Dihydrofolate synthase, EC 6.3.2.12, 6.3.2.17
   ATP + Dihydropteroate + L-Glutamate => ADP + 7,8-Dihydrofolate + H+ + Phosphate  (default)
   Genes: I6I11_05845
   Rhea 23584, 23585; KEGG R02237; MetaNetX MNXR140043

5. Dihydrofolate reductase, EC 1.5.1.3
   7,8-Dihydrofolate + H+ + NADPH <=> NADP+ + 5,6,7,8-Tetrahydrofolate  (default)
   Rhea 15009, 15010; KEGG R00939; MetaNetX MNXR97401

6. Formate-tetrahydrofolate ligase, EC 6.3.4.3
   ATP + Formate + 5,6,7,8-Tetrahydrofolate => 10-Formyltetrahydrofolate + ADP + Phosphate  (default)
   Genes: I6I11_02460
   Rhea 20221, 20222; KEGG R00943; MetaNetX MNXR99672

7. Methenyltetrahydrofolate cyclohydrolase, EC 1.5.1.15, 3.5.4.9
   H2O + 5,10-Methenyltetrahydrofolate <=> 10-Formyltetrahydrofolate + H+  (default)
   Genes: I6I11_12050 or I6I11_02460
   Rhea 23700, 23701; KEGG R01655; MetaNetX MNXR101748

8. Glycine hydroxymethyltransferase, reversible, EC 2.1.2.1
   L-Serine + 5,6,7,8-Tetrahydrofolate <=> Glycine + H2O + 5,10-Methylenetetrahydrofolate  (default)
   Genes: I6I11_00665
   Rhea 15481, 15482; KEGG R00945; MetaNetX MNXR100142

9. 3-methyl-2-oxobutanoate hydroxymethyltransferase, EC 2.1.2.11
   3-Methyl-2-oxobutanoate + H2O + 5,10-Methylenetetrahydrofolate => 2-Dehydropantoate + 5,6,7,8-Tetrahydrofolate  (default)
   Genes: I6I11_05855
   Rhea 11824, 11825; KEGG R01226; MetaNetX MNXR101702

10. 2-dehydropantoate 2-reductase, EC 1.1.1.169
   2-Dehydropantoate + H+ + NADPH => NADP+ + (R)-Pantoate  (default)
   Genes: I6I11_06975
   Rhea 16233, 16234; KEGG R02472; MetaNetX MNXR97779

11. Pantothenate synthase, EC 6.3.2.1
   Beta-Alanine + ATP + (R)-Pantoate => AMP + H+ + (R)-Pantothenate + Diphosphate  (default)
   Genes: I6I11_06980 or I6I11_05860
   Rhea 10912, 10913; KEGG R02473; MetaNetX MNXR102345

12. Pantothenate kinase, EC 2.7.1.33
   ATP + (R)-Pantothenate => D-4'-Phosphopantothenate + ADP + H+  (default)
   Genes: I6I11_00660
   Rhea 16373, 16374; KEGG R03018; MetaNetX MNXR103050

13. 4'-Phosphopantothenate:L-cysteine ligase, EC 6.3.2.5
   D-4'-Phosphopantothenate + ATP + L-Cysteine => N-((R)-4-Phosphopantothenoyl)-L-cysteine + AMP + H+ + Diphosphate  (default)
   Genes: I6I11_02110
   Rhea 25156, 25157; KEGG R04230; MetaNetX MNXR103120

14. Phosphopantothenoylcysteine decarboxylase, EC 4.1.1.36
   N-((R)-4-Phosphopantothenoyl)-L-cysteine + H+ => CO2 + Pantetheine 4'-phosphate  (default)
   Genes: I6I11_02110
   Rhea 16793, 16794; KEGG R03269; MetaNetX MNXR103098

15. Pantetheine-phosphate adenylyltransferase, EC 2.7.7.3
   ATP + H+ + Pantetheine 4'-phosphate => Dephospho-CoA + Diphosphate  (default)
   Genes: I6I11_02030
   Rhea 19801, 19802; KEGG R03035; MetaNetX MNXR95892

16. Dephospho-CoA kinase, EC 2.7.1.24
   ATP + Dephospho-CoA => ADP + CoA + H+  (default)
   Genes: I6I11_02945
   Rhea 18245, 18246; KEGG R00130; MetaNetX MNXR97762

17. Methylenetetrahydrofolate dehydrogenase (NADP), EC 1.5.1.5
   5,10-Methylenetetrahydrofolate + NADP+ <=> 5,10-Methenyltetrahydrofolate + NADPH  (default)
   Genes: I6I11_12050
   Rhea 22812, 22813; KEGG R01220; MetaNetX MNXR101749

18. Glutamyl-tRNA synthetase, EC 6.1.1.17, 6.1.1.24
   ATP + L-Glutamate + TRNA (Glu) => AMP + L-Glutamyl-tRNA(Glu) + Diphosphate  (default)
   Genes: I6I11_10055 or I6I11_01920
   KEGG R05578; MetaNetX MNXR100295

19. Glutamyl-tRNA reductase, EC 1.2.1.70
   L-Glutamyl-tRNA(Glu) + H+ + NADPH => L-Glutamate 1-semialdehyde + NADP+ + TRNA (Glu)  (default)
   Genes: I6I11_10925
   KEGG R04109; MetaNetX MNXR100294

20. Glutamate-1-semialdehyde aminotransferase, EC 5.4.3.8
   L-Glutamate 1-semialdehyde <=> 5-Amino-4-oxopentanoate  (default)
   Genes: I6I11_11010
   Rhea 14265, 14266; KEGG R02272; MetaNetX MNXR99850

21. Porphobilinogen synthase, EC 4.2.1.24
   2 5-Amino-4-oxopentanoate => 2 H2O + H+ + Porphobilinogen  (default)
   Genes: I6I11_10940
   Rhea 24064, 24065; KEGG R00036; MetaNetX MNXR103095

22. Hydroxymethylbilane synthase, EC 2.5.1.61, 4.3.1.8
   H2O + 4 Porphobilinogen => Hydroxymethylbilane + 4 Ammonium  (default)
   Genes: I6I11_10930
   Rhea 13185, 13186; KEGG R00084; MetaNetX MNXR100658

23. Uroporphyrinogen-III synthase, EC 4.2.1.75
   Hydroxymethylbilane => H2O + Uroporphyrinogen III  (default)
   Genes: I6I11_10935
   Rhea 18965, 18966; KEGG R03165; MetaNetX MNXR105139

24. Uroporphyrinogen methyltransferase, EC 2.1.1.107
   2 S-Adenosyl-L-methionine + Uroporphyrinogen III => 2 S-Adenosyl-L-homocysteine + Dihydrosirohydrochlorin + H+  (default)
   Genes: I6I11_12970
   Rhea 32459, 32460; KEGG R03194; MetaNetX MNXR105137

25. Sirohydrochlorin dehydrogenase (NAD), EC 1.3.1.76
   Dihydrosirohydrochlorin + NAD+ => 2 H+ + NADH + Sirohydrochlorin  (default)
   Genes: I6I11_12970
   Rhea 15613, 15614; KEGG R03947; MetaNetX MNXR104373

26. Sirohydrochlorin ferrochelatase, EC 4.99.1.4
   Fe2+ + Sirohydrochlorin => 2 H+ + Siroheme C42H36FeN4O16  (default)
   Genes: I6I11_12960 or I6I11_12970
   Rhea 24360, 24361; KEGG R02864; MetaNetX MNXR104375

27. Uroporphyrinogen decarboxylase (uroporphyrinogen III), EC 4.1.1.37
   4 H+ + Uroporphyrinogen III => 4 CO2 + Coproporphyrinogen III  (default)
   Genes: I6I11_10955
   Rhea 19865, 19866; KEGG R03197; MetaNetX MNXR105140

28. Coproporphyrinogen oxidase (O2 required), EC 1.3.3.3
   Coproporphyrinogen III + 2 H+ + O2 => 2 CO2 + 2 H2O + Protoporphyrinogen IX  (default)
   Genes: I6I11_05455
   Rhea 18257, 18258; KEGG R03220; MetaNetX MNXR96880

29. Oxygen Independent coproporphyrinogen-III oxidase, EC 1.3.98.3, 1.3.99.22
   2 S-Adenosyl-L-methionine + Coproporphyrinogen III => 2 CO2 + 2 5'-Deoxyadenosine + 2 L-Methionine + Protoporphyrinogen IX  (default)
   Genes: I6I11_05455
   Rhea 15425, 15426; KEGG R06895; MetaNetX MNXR96881

30. Methionine adenosyltransferase, EC 2.5.1.6
   ATP + H2O + L-Methionine => S-Adenosyl-L-methionine + Phosphate + Diphosphate  (default)
   Genes: I6I11_02115
   Rhea 21080, 21081; KEGG R00177; MetaNetX MNXR101407

31. Adenosylmethionine-8-amino-7-oxononanoate transaminase, EC 2.6.1.62
   8-Amino-7-oxononanoate + S-Adenosyl-L-methionine <=> S-Adenosyl-4-methylthio-2-oxobutanoate + 7,8-Diaminononanoate  (default)
   Genes: I6I11_09465
   Rhea 16861, 16862; KEGG R03231; MetaNetX MNXR95806

32. Dethiobiotin synthase, EC 6.3.3.3
   ATP + CO2 + 7,8-Diaminononanoate => ADP + Dethiobiotin + 3 H+ + Phosphate  (default)
   Genes: I6I11_09460
   Rhea 15805, 15806; KEGG R03182; MetaNetX MNXR97180

33. Valine transaminase, EC 2.6.1.42, 2.6.1.6
   2-Oxoglutarate + L-Valine <=> 3-Methyl-2-oxobutanoate + L-Glutamate  (default)
   Genes: I6I11_04855
   Rhea 24813, 24814; KEGG R01214; MetaNetX MNXR96230

34. Adenylate kinase, EC 2.7.4.3
   AMP + ATP <=> 2 ADP  (default)
   Genes: I6I11_11640
   Rhea 12973, 12974; KEGG R00127; MetaNetX MNXR95450

35. Adenylosuccinate synthase, EC 6.3.4.4
   L-Aspartate + GTP + IMP => N6-(1,2-Dicarboxyethyl)-AMP + GDP + 2 H+ + Phosphate  (default)
   Genes: I6I11_07250
   Rhea 15753, 15754; KEGG R01135; MetaNetX MNXR95495

36. Adenylsuccinate lyase, EC 4.3.2.2
   N6-(1,2-Dicarboxyethyl)-AMP <=> AMP + Fumarate  (default)
   Genes: I6I11_06750
   Rhea 16853, 16854; KEGG R01083; MetaNetX MNXR95493

37. L-aspartate oxidase, EC 1.4.3.16
   L-Aspartate + O2 => Hydrogen peroxide + Iminoaspartate  (default)
   Genes: I6I11_13550
   Rhea 25876, 25877; KEGG R00481; MetaNetX MNXR96094

38. Quinolinate synthase, EC 2.5.1.72
   Dihydroxyacetone phosphate + Iminoaspartate => 2 H2O + Phosphate + Quinolinate + H+  (default)
   Genes: I6I11_13545
   Rhea 25888, 25889; KEGG R04292; MetaNetX MNXR103400

39. Nicotinate-nucleotide diphosphorylase (carboxylating), EC 2.4.2.19
   2 H+ + 5-Phospho-alpha-D-ribose 1-diphosphate + Quinolinate => CO2 + Nicotinate D-ribonucleotide + Diphosphate  (default)
   Genes: I6I11_13555
   Rhea 12733, 12734; KEGG R03348; MetaNetX MNXR101980

40. Nicotinate-nucleotide adenylyltransferase, EC 2.7.7.1, 2.7.7.18
   ATP + H+ + Nicotinate D-ribonucleotide <=> Deamino-NAD+ + Diphosphate  (default)
   Genes: I6I11_05700
   Rhea 22860, 22861; KEGG R03005; MetaNetX MNXR101978

41. NAD synthase (nh3), EC 6.3.1.5, 6.3.5.1
   ATP + Deamino-NAD+ + Ammonium => AMP + H+ + NAD+ + Diphosphate  (default)
   Genes: I6I11_06415
   Rhea 21188, 21189; KEGG R00189; MetaNetX MNXR101897

42. Carbamoyl-phosphate synthase (glutamine-hydrolysing), EC 6.3.5.5
   2 ATP + L-Glutamine + H2O + Bicarbonate => 2 ADP + Carbamoyl phosphate + L-Glutamate + 2 H+ + Phosphate  (default)
   Genes: I6I11_02080 and I6I11_02085
   Rhea 18633, 18634; KEGG R00575; MetaNetX MNXR96485

43. Aspartate carbamoyltransferase, EC 2.1.3.2
   L-Aspartate + Carbamoyl phosphate => N-Carbamoyl-L-aspartate + H+ + Phosphate  (default)
   Genes: I6I11_02070
   Rhea 20013, 20014; KEGG R01397; MetaNetX MNXR96080

44. Dihydroorotase, EC 3.5.2.3
   (S)-Dihydroorotate + H2O <=> N-Carbamoyl-L-aspartate + H+  (default)
   Genes: I6I11_02075
   Rhea 24296, 24297; KEGG R01993; MetaNetX MNXR97428

45. 6-carboxyhexanoate-CoA ligase, EC 6.2.1.14
   ATP + CoA + Pimelate => AMP + Pimeloyl-CoA + Diphosphate  (default)
   Genes: I6I11_03640
   Rhea 14781, 14782; KEGG R03209; MetaNetX MNXR96667

46. 8-amino-7-oxononanoate synthase, EC 2.3.1.47
   L-Alanine + H+ + Pimeloyl-CoA <=> 8-Amino-7-oxononanoate + CO2 + CoA  (default)
   Rhea 20712, 20713; KEGG R03210; MetaNetX MNXR95854

47. 3,4-Dihydroxy-2-butanone-4-phosphate synthase, EC 4.1.99.12
   D-Ribulose 5-phosphate => 3,4-dihydroxy-2-butanone 4-phosphate + Formate + H+  (default)
   KEGG R07281; MetaNetX MNXR97178

48. Riboflavin synthase, EC 2.5.1.78, 2.5.1.9
   4-(1-D-Ribitylamino)-5-aminouracil + 3,4-dihydroxy-2-butanone 4-phosphate => 6,7-Dimethyl-8-(1-D-ribityl)lumazine + 2 H2O + Phosphate + H+  (default)
   Genes: I6I11_02160
   KEGG R04457; MetaNetX MNXR97501

49. Riboflavin synthase, EC 2.5.1.9
   2 6,7-Dimethyl-8-(1-D-ribityl)lumazine + 2 H+ => 4-(1-D-Ribitylamino)-5-aminouracil + Riboflavin  (default)
   Genes: I6I11_02150
   Rhea 20772, 20773; KEGG R00066; MetaNetX MNXR103430

50. Riboflavin kinase, EC 2.7.1.26
   ATP + Riboflavin + H+ => ADP + FMN C17H19N4O9P  (default)
   Genes: I6I11_03985
   Rhea 14357, 14358; KEGG R00549; MetaNetX MNXR103429

51. FMN adenylyltransferase, EC 2.7.7.2
   ATP + FMN C17H19N4O9P + H+ => FAD + Diphosphate  (default)
   Genes: I6I11_03985
   Rhea 17237, 17238; KEGG R00161; MetaNetX MNXR95501

52. FMN reductase, EC 1.5.1.-, 1.5.1.36, 1.5.1.39, 1.5.1.41, 1.5.1.42
   FMN C17H19N4O9P + NADH => Reduced FMN + NAD+ + H+  (default)
   Genes: I6I11_09680 or I6I11_03120
   Rhea 21620, 21621; KEGG R05705; MetaNetX MNXR99607

53. FMN reductase, EC 1.5.1.-, 1.5.1.38, 1.5.1.39
   FMN C17H19N4O9P + NADPH => Reduced FMN + NADP+ + H+  (default)
   Genes: I6I11_09680
   Rhea 21624, 21625; KEGG R05706; MetaNetX MNXR99597

54. Erythrose 4-phosphate dehydrogenase, EC 1.2.1.72
   D-Erythrose 4-phosphate + H2O + NAD+ <=> 4-Phospho-D-erythronate + 2 H+ + NADH  (default)
   Genes: I6I11_02190
   Rhea 12056, 12057; KEGG R01825; MetaNetX MNXR97842

55. Ferrochelatase, EC 4.99.1.1
   Fe2+ + Protoporphyrin => 2 H+ + Protoheme C34H30FeN4O4  (default)
   Genes: I6I11_02365
   Rhea 22584, 22585; KEGG R00310; MetaNetX MNXR99471

56. Heme O synthase, EC 2.5.1.-
   Farnesyl diphosphate + H2O + Protoheme C34H30FeN4O4 => Heme O C49H56FeN4O5 + Diphosphate  (default)
   Genes: I6I11_02235
   Rhea 28070, 28071; KEGG R07411; MetaNetX MNXR100596

57. GTP cyclohydrolase I, EC 3.5.4.16
   GTP + H2O => 2-Amino-4-hydroxy-6-(erythro-1,2,3-trihydroxypropyl)dihydropteridine triphosphate + Formate + H+  (default)
   Genes: I6I11_07015
   Rhea 17473, 17474; KEGG R00424; MetaNetX MNXR100453

58. Dihydroneopterin triphosphate pyrophosphatase, EC 3.6.1.67
   2-Amino-4-hydroxy-6-(erythro-1,2,3-trihydroxypropyl)dihydropteridine triphosphate + H2O => Dihydroneopterin monophosphate + H+ + Diphosphate  (default)
   Genes: I6I11_01165 or I6I11_02615 or I6I11_04985
   Rhea 25302, 25303; KEGG R04638; MetaNetX MNXR97680

59. Dihydroneopterin monophosphate dephosphorylase, EC 3.6.1.-
   Dihydroneopterin monophosphate + H2O => Dihydroneopterin + Phosphate  (default)
   Genes: I6I11_02615 or I6I11_08125
   Rhea 25306, 25307; KEGG R04621; MetaNetX MNXR126238

60. Dihydroneopterin aldolase reversible, EC 4.1.2.25
   Dihydroneopterin <=> 6-hydroxymethyl dihydropterin + Glycolaldehyde  (default)
   Genes: I6I11_07005
   Rhea 10540, 10541; KEGG R03504; MetaNetX MNXR125603

61. GTP cyclohydrolase II (25drapp), EC 3.5.4.25
   GTP + 3 H2O => 2,5-Diamino-6-(ribosylamino)-4-(3H)-pyrimidinone 5'-phosphate + Formate + 2 H+ + Diphosphate  (default)
   Genes: I6I11_02155
   Rhea 23704, 23705; KEGG R00425; MetaNetX MNXR100455

62. Diaminohydroxyphosphoribosylaminopryrimidine deaminase (25drapp), EC 3.5.4.26
   2,5-Diamino-6-(ribosylamino)-4-(3H)-pyrimidinone 5'-phosphate + H2O + H+ => 5-Amino-6-(5'-phosphoribosylamino)uracil + Ammonium  (default)
   Genes: I6I11_02145 or I6I11_03320
   Rhea 21868, 21869; KEGG R03459; MetaNetX MNXR97435

63. 5-amino-6-(5-phosphoribosylamino)uracil reductase, EC 1.1.1.193
   5-Amino-6-(5'-phosphoribosylamino)uracil + H+ + NADPH => 5-Amino-6-(5'-phosphoribitylamino)uracil + NADP+  (default)
   Genes: I6I11_02145 or I6I11_03320
   Rhea 17845, 17846; KEGG R03458; MetaNetX MNXR95898

64. Pyrimidine phosphatase, EC 3.1.3.-, 3.1.3.104
   5-Amino-6-(5'-phosphoribitylamino)uracil + H2O => 4-(1-D-Ribitylamino)-5-aminouracil + Phosphate  (default)
   Genes: I6I11_00285
   Rhea 25197, 25198; KEGG R07280; MetaNetX MNXR96145

65. Isochorismate synthase, EC 5.4.4.2
   Chorismate <=> Isochorismate  (default)
   Genes: I6I11_01875
   Rhea 18985, 18986; KEGG R01717; MetaNetX MNXR100784

66. 2-succinyl-5-enolpyruvyl-6-hydroxy-3-cyclohexene-1-carboxylate synthase, EC 2.2.1.9
   2-Oxoglutarate + H+ + Isochorismate => 2-succinyl-5-enolpyruvyl-6-hydroxy-3-cyclohexene-1-carboxylate + CO2  (default)
   Genes: I6I11_11140
   Rhea 25593, 25594; KEGG R08165; MetaNetX MNXR104329

67. 2-succinyl-6-hydroxy-2,4-cyclohexadiene 1-carboxylate synthase, EC 4.2.99.20
   2-succinyl-5-enolpyruvyl-6-hydroxy-3-cyclohexene-1-carboxylate => 2-Succinyl-6-hydroxy-2,4-cyclohexadiene-1-carboxylate + Pyruvate  (default)
   Genes: I6I11_11140
   Rhea 25597, 25598; KEGG R08166; MetaNetX MNXR111742

68. O-succinylbenzoate-CoA synthase, EC 4.2.1.113
   2-Succinyl-6-hydroxy-2,4-cyclohexadiene-1-carboxylate => H2O + O-Succinylbenzoate  (default)
   Rhea 10196, 10197; KEGG R04031; MetaNetX MNXR108605

69. O-succinylbenzoate-CoA ligase, EC 6.2.1.26
   ATP + CoA + O-Succinylbenzoate => AMP + Diphosphate + O-Succinylbenzoyl-CoA  (default)
   Genes: I6I11_11080 and I6I11_11125
   Rhea 17009, 17010; KEGG R04030; MetaNetX MNXR104612

70. Mannose 1 phosphate guanylyltransferase, EC 2.7.7.13
   GTP + H+ + D-Mannose 1-phosphate => GDP-D-mannose + Diphosphate  (default)
   Genes: I6I11_12920
   Rhea 15229, 15230; KEGG R00885; MetaNetX MNXR101375

71. NAD kinase, EC 2.7.1.23
   ATP + NAD+ => ADP + H+ + NADP+  (default)
   Genes: I6I11_02770
   Rhea 18629, 18630; KEGG R00104; MetaNetX MNXR101882

72. Nucleoside-diphosphate kinase (ATP:UDP), EC 2.7.4.6
   ATP + UDP <=> ADP + UTP  (default)
   Genes: I6I11_05815
   Rhea 25098, 25099; KEGG R00156; MetaNetX MNXR101935

73. CTP synthase  NH3, EC 6.3.4.2
   ATP + Ammonium + UTP => ADP + CTP + 2 H+ + Phosphate  (default)
   Genes: I6I11_04980
   Rhea 16597, 16598; KEGG R00571; MetaNetX MNXR96944

74. Nucleoside-diphosphate kinase (ATP:CDP), EC 2.7.4.6
   ATP + CDP <=> ADP + CTP  (default)
   Genes: I6I11_05815
   Rhea 25237, 25238; KEGG R00570; MetaNetX MNXR101936

75. CTP synthase (glutamine), EC 6.3.4.2
   ATP + L-Glutamine + H2O + UTP => ADP + CTP + L-Glutamate + 2 H+ + Phosphate  (default)
   Genes: I6I11_04980
   Rhea 26426, 26427; KEGG R00573; MetaNetX MNXR96945

76. UTP-glucose-1-phosphate uridylyltransferase (irreversible), EC 2.7.7.64, 2.7.7.9
   D-Glucose 1-phosphate + H+ + UTP => Diphosphate + UDPglucose  (default)
   Genes: I6I11_00150
   Rhea 19889, 19890; KEGG R00289; MetaNetX MNXR143121

77. Nicotinamidase, EC 3.5.1.19
   H2O + Nicotinamide => Nicotinate + Ammonium  (default)
   Genes: I6I11_06190
   Rhea 14545, 14546; KEGG R01268; MetaNetX MNXR101977

78. Orotidine-5'-phosphate decarboxylase, EC 4.1.1.23
   H+ + Orotidine 5'-phosphate => CO2 + UMP  (default)
   Genes: I6I11_02090
   Rhea 11596, 11597; KEGG R00965; MetaNetX MNXR102190

79. UMP kinase, EC 2.7.4.14, 2.7.4.22, 2.7.4.4
   ATP + UMP <=> ADP + UDP  (default)
   Genes: I6I11_02720 and I6I11_04145
   Rhea 24400, 24401; KEGG R00158; MetaNetX MNXR105118

80. Orotate phosphoribosyltransferase, EC 2.4.2.10
   Orotidine 5'-phosphate + Diphosphate <=> Orotate + 5-Phospho-alpha-D-ribose 1-diphosphate  (default)
   Genes: I6I11_07285
   Rhea 10380, 10381; KEGG R01870; MetaNetX MNXR102231

81. Phosphomannomutase, EC 5.4.2.8
   D-Mannose 1-phosphate <=> D-Mannose 6-phosphate  (default)
   Genes: I6I11_12940 or I6I11_05160
   Rhea 11140, 11141; KEGG R01818; MetaNetX MNXR101729

82. Mannose-6-phosphate isomerase, EC 5.3.1.8
   D-Mannose 6-phosphate <=> D-Fructose 6-phosphate  (default)
   Genes: I6I11_12980
   KEGG R01819; MetaNetX MNXR101382

83. Pyridoxine kinase, EC 2.7.1.35
   ATP + Pyridoxine => ADP + H+ + Pyridoxine 5'-phosphate  (default)
   Genes: I6I11_05415
   Rhea 25108, 25109; KEGG R01909; MetaNetX MNXR103362

84. 5,6,7,8-Tetrahydrofolate:NAD+ oxidoreductase, EC 1.5.1.3
   Folate + 2 H+ + 2 NADH => 2 NAD+ + 5,6,7,8-Tetrahydrofolate  (default)
   KEGG R00937; MetaNetX MNXR104809

85. Thiamine-phosphate diphosphorylase, EC 2.5.1.3
   2-Methyl-4-amino-5-hydroxymethylpyrimidine diphosphate + 4-Methyl-5-(2-phosphoethyl)-thiazole => Diphosphate + Thiamin monophosphate  (default)
   Genes: I6I11_04215
   Rhea 22328, 22329; KEGG R03223; MetaNetX MNXR104908

86. Thiamine-phosphate kinase, EC 2.7.4.16
   ATP + Thiamin monophosphate => ADP + Thiamine diphosphate  (default)
   Genes: I6I11_02000
   Rhea 15913, 15914; KEGG R00617; MetaNetX MNXR104907

87. Pyridoxal kinase, EC 2.7.1.35
   ATP + Pyridoxal => ADP + H+ + Pyridoxal 5'-phosphate  (default)
   Genes: I6I11_05415
   Rhea 10224, 10225; KEGG R00174; MetaNetX MNXR103361

88. Pyridoxal 5-phosphate phosphatase, EC 3.1.3.74
   H2O + Pyridoxal 5'-phosphate => Phosphate + Pyridoxal  (default)
   Genes: I6I11_05130
   Rhea 20533, 20534; KEGG R00173; MetaNetX MNXR103368

Subsystem: Biosynthesis of cofactors